OptFlux repository model iCyn731: Glycogen and sucrose metabolism
Organism: an organism that the file does not name
1 reaction and 1 gene.
The model file names no subsystems; reactions are grouped by the subsystem or pathway that their identifiers have in BiGG, VMH, KEGG or MetaCyc, so a group may be only a fragment of its pathway.

1. Cellulose synthase (CELLSYN), EC 2.4.1.12
   UDP-glucose => H+ + UDP + Cellulose  (cytosol)
   Genes: Cyan7425_3398